MNXR202213: reaction in the MetaNetX namespace

Reaction: 2 hydrogencarbonate (MNXM1094693) [side 1] + chloride (MNXM735978) [side 2] + K(+) (MNXM95) [side 1] = 2 hydrogencarbonate (MNXM1094693) [side 2] + chloride (MNXM735978) [side 1] + K(+) (MNXM95) [side 2]
Mass and charge balanced. Transport between compartments.
Compounds:
- hydrogencarbonate (MNXM1094693; chebi:17544), CHO3, charge -1, SMILES [H]OC(=O)[O-]
- chloride (MNXM735978; chebi:17996), Cl, charge -1, SMILES [Cl-]
- K(+) (MNXM95; chebi:29103), K, charge 1, SMILES [K+]

The same reaction in each source database:
- Rhea 75059: K(+)(in) + 2 hydrogencarbonate(in) + chloride(out) = K(+)(out) + 2 hydrogencarbonate(out) + chloride(in)
